Organism: Homo sapiens

Ligands in cell-cell communication lists:
1. IL17C (Interleukin-17C): listed by CellTalkDB, ConnectomeDB2025, Guide to Pharmacology (via LIANA), LRdb, NicheNet v1, NicheNet v2, OmniPath ligrecextra, connectomeDB2020; secreted ligand; stimulation; PMID 21993849, 21993848

Receptor: IL17RE
Protein name: Interleukin-17 receptor E